MNXR129808: reaction in the MetaNetX namespace

Reaction: H(+) (MNXM1) + glycidol (MNXM55332) + bromide (MNXM740736) = 3-bromopropane-1,2-diol (MNXM36349)
Mass and charge balanced.
Compounds:
- H(+) (MNXM1; mnx:PROTON), H, charge 1, SMILES [H+]
- glycidol (MNXM55332; chebi:30966), C3H6O2, charge 0, SMILES OCC1CO1
- bromide (MNXM740736; chebi:15858), Br, charge -1, SMILES [Br-]
- 3-bromopropane-1,2-diol (MNXM36349; chebi:18719), C3H7BrO2, charge 0, SMILES OCC(O)CBr
EC numbers: 3.8.1

The same reaction in each source database:
- SABIO-RK 10534: 1-Bromo-2,3-propandiol = Glycidol + Hydrobromic acid
